EC 4.2.1.1: carbonic anhydrase (BRENDA) (part 2 of 30)
Reaction: H2CO3 = CO2 + H2O

Engstrand, C.; Jonsson, B.H.; Lindskog, S. Catalytic and inhibitor-binding properties of some active-site mutants of human carbonic anhydrase I (1995), Eur. J. Biochem., 229, 696-702.
Organisms: Homo sapiens
Protein: wild-type carbonic anhydrase I and active-site mutants V62N, H67N, H200T, double-mutant V62N,H67N, and triple-mutant V62H,H67N,H200T. Wild-type carbonic anhydrase II and active site mutant enzymes N62V, N67H and T200H
Substrates and products: CO2 + H2O -> H2CO3; esterase activity with p-nitrophenyl acetate
Inhibitors (-): 4-S-isobutylamino-5,6-dihydro-4H-thieno[2,3-b]thiopyran-2-sulfonamide 7,7-dioxide (binds 800 times more strongly to carbonic anhydrase II than to carbonic anhydrase I); I- (inhibits 4-nitrophenyl acetate hydrolase activity); SCN- (inhibits 4-nitrophenyl acetate hydrolase activity)
KM: 0.31 mM for CO2 (pH 8.95, 1,2-dimethylimidazole buffer, carbonic anhydrase I mutant H200T); 2.3 mM for CO2 (pH 8.98, TAPS buffer, carbonic anhydrase I mutant V62N,H67N, H200T); 2.4 mM for CO2 (pH 7.21, 1-methylimidazole buffer, carbonic anhydrase I mutant H200T); 2.4 mM for CO2 (pH 8.98, TAPS buffer, carbonic anhydrase I mutant H67B); 2.8 mM for CO2 (pH 8.94, 1,2-dimethylimidazole buffer, carbonic anhydrase II mutant N62V); 3.5 mM for CO2 (pH 8.98, TAPS buffer, carbonic anhydrase I mutant V62N); 3.6 mM for CO2 (pH 6.28, MES buffer, carbonic anhydrase I mutant V62N,H67N,H200T); 3.6 mM for CO2 (pH 7.21, 1-methylimidazole buffer, wild-type carbonic anhydrase I); 3.9 mM for CO2 (pH 8.94, 1,2-dimethylimidazole buffer, carbonic anhydrase II mutant T200H); 4 mM for CO2 (pH 8.88, TAPS buffer, carbonic anhydrase I mutant V62N,H67N); 5.3 mM for CO2 (pH 8.77, 1,2-dimethylimidazole buffer, wild-type carbonic anhydrase I); 6.6 mM for CO2 (pH 8.75, 1,2-dimethylimidazole buffer, carbonic anhydrase I mutant H67N); 7.1 mM for CO2 (pH 8.95, 1,2-dimethylimidazole buffer, carbonic anhydrase I mutant V62N); 7.5 mM for CO2 (pH 7.23, 1-methylimidazolebuffer, carbonic anhydrase I mutant V62N,H67N,H200T); 8.8 mM for CO2 (pH 8.7, 1,2-dimethylimidazole buffer, carbonic anhydrase II); 9.4 mM for CO2 (pH 8.72, 1,2-dimethyimidazole buffer, carbonic anhydrase I mutant V62N,H67N); 9.7 mM for CO2 (pH 8.9, TAPS buffer, carbonic anhydrase II); 10 mM for CO2 (pH 8.95, 1,2-dimethylimidazole buffer, carbonic anhydrase I mutant H200T); 14 mM for CO2 (pH 8.75, 1,2-dimethylimidazole buffer, carbonic anhydrase I mutant V62N,H67N,H200T); 14 mM for CO2 (pH 8.94, 1,2-dimethylimidazole buffer, carbonic anhydrase II mutant N67HV); 15 mM for CO2 (pH 7.23, 1-methylimidazole buffer, carbonic anhydrase I mutant H67N); 46 mM for CO2 (pH 6.28, MES buffer, carbonic anhydrase I mutant H67N); 69 mM for CO2 (pH 6.28, MES buffer, carbonic anhydrase I mutant V62N)
kcat: 85 s-1 for CO2 (pH 6.28, MES buffer, carbonic anhydrase I mutant V62N,H67N,H200T); 117 s-1 for CO2 (pH 6.3, MES buffer, wild-type carbonic anhydrase I); 217 s-1 for CO2 (pH 6.28, MES buffer, carbonic anhydrase I mutant V62N); 217 s-1 for CO2 (pH 6.3, MES buffer); 233 s-1 for CO2 (pH 8.88, TAPS buffer, carbonic anhydrase I mutant H200T); 250 s-1 for CO2 (pH 6.28, MES buffer, carbonic anhydrase I mutant H67N); 433 s-1 for CO2 (pH 8.8, TAPS buffer, wild-type carbonic anhydrase I); 800 s-1 for CO2 (pH 7.21, 1-methylimidazole buffer, wild-type carbonic anhydrase I); 883 s-1 for CO2 (pH 7.23, 1-methylimidazole buffer, carbonic anhydrase I mutant H67N); 1180 s-1 for CO2 (pH 8.98, TAPS buffer, carbonic anhydrase I mutant V62N and carbonic anhydrase I mutant H67N); 1380 s-1 for CO2 (pH 7.21, 1-methylimidazole buffer, carbonic anhydrase I mutant H200T); 1400 s-1 for CO2 (pH 8.98, TAPS buffer, carbonic anhydrase I mutant V62N,H67N,H200T); 1470 s-1 for CO2 (pH 8.88, TAPS buffer, carbonic anhydrase I mutant V62N,H67N); 2000 s-1 for CO2 (pH 8.95, 1,2-dimethylimidazole buffer, carbonic anhydrase I mutant V62N); 2830 s-1 for CO2 (pH 8.75, 1,2-dimethylimidazole buffer, carbonic anhydrase I mutant H67N); 3500 s-1 for CO2 (pH 8.77, 1,2-dimethylimidazole buffer, wild-type carbonic anhydrase I); 3500 s-1 for CO2 (pH 8.72, 1,2-dimethylimidazole buffer, carbonic anhydrase I mutant V62B, H67B); 3670 s-1 for CO2 (pH 7.23, 1-methylimidazolebuffer, carbonic anhydrase I mutant V62N,H67N,H200T); 4000 s-1 for CO2 (pH 8.94, 1,2-dimethylimidazole buffer, carbonic anhydrase II mutant T200H); 5500 s-1 for CO2 (pH 8.95, 1,2-dimethylimidazole buffer, carbonic anhydrase I mutant H200T); 8170 s-1 for CO2 (pH 8.94, 1,2-dimethylimidazole buffer, carbonic anhydrase II mutant N62V); 8500 s-1 for CO2 (pH 8.75, 1,2-dimethylimidazole buffer, carbonic anhydrase I mutant V62N,H67N,H200T); 15200 s-1 for CO2 (pH 8.7, 1,2-dimethylimidazole buffer, carbonic anhydrase II); 16700 s-1 for CO2 (pH 8.9, TAPS buffer, carbonic anhydrase II); 28300 s-1 for CO2 (pH 8.94, 1,2-dimethylimidazole buffer, carbonic anhydrase II mutant N67H)
Variants: H200T (complex effect on the catalytic and inhibitor-binding properties); H67N (complex effect on the catalytic and inhibitor-binding properties); V62H/H67N/H200T (complex effect on the catalytic and inhibitor-binding properties); V62N (complex effect on the catalytic and inhibitor-binding properties); V62N/H67N (complex effect on the catalytic and inhibitor-binding properties)

Waheed, A.; Zhu, X.L.; Sly, W.S. Membrane-associated carbonic anhydrase from rat lung. Purification, characterization, tissue distribution, and comparison with carbonic anhydrase IVs of other mammals (1992), J. Biol. Chem., 267, 3308-3311.
Organisms: Homo sapiens, Rattus norvegicus
Protein: carbonic anhydrase IV [Rattus norvegicus]
Substrates and products: CO2 + H2O -> H2CO3 [Homo sapiens, Rattus norvegicus]
Localisation: cytoplasmic membrane [Rattus norvegicus]; microsome [Rattus norvegicus]
Source tissue: brain (carbonic anhydrase IV) [Rattus norvegicus]; liver (carbonic anhydrase IV) [Rattus norvegicus]; lung [Rattus norvegicus]; lung (carbonic anhydrase IV) [Homo sapiens]; muscle (carbonic anhydrase IV) [Rattus norvegicus]; spleen (carbonic anhydrase IV not detected) [Rattus norvegicus]
Post-translational modification: carbonic anhydrase IV lacks carbohydrate [Homo sapiens]; side-chain modification [Homo sapiens, Rattus norvegicus]
Stability: relatively resistant to SDS [Rattus norvegicus]

Mori, K.; Ogawa, Y.; Ebihara, K.; Tamura, N.; Tashiro, K.; Kuwahara, T.; Mukoyama, M.; Sugawara, A.; Ozaki, S.; Tanaka, I.; Nakao, K. Isolation and characterization of CA XIV, a novel membrane-bound carbonic anhydrase from mouse kidney (1999), J. Biol. Chem., 274, 15701-15705.
Organisms: Mus musculus
Protein: Ca14 (Q9WVT6) (carbonic anhydrase XIV)
Natural substrates and products: the enzyme is involved in various physiological processess such as acid-base balance and transport of CO2 and ions
Substrates and products: CO2 + H2O -> H2CO3
Localisation: membrane (bound)
Source tissue: kidney
Cloning: expression in COS 7 cells

Heck, R.W.; Tanhauser, S.M.; Manda, R.; Tu, C.; Laipis, P.J.; Silverman, D.N. Catalytic properties of mouse carbonic anhydrase V (1994), J. Biol. Chem., 269, 24742-24746.
Organisms: Mus musculus
Protein: carbonic anhydrase V
Substrates and products: CO2 + H2O -> H2CO3
Inhibitors (-): acetazolamide; CN-; ethoxyzolamide
Variants: Y64H (the values of kcat/Km are very similar to those for the wild type enzyme)

Rowlett, R.S.; Gargiulo III, N.J.; Santoli, F.A.; Jackson, J.M.; Corbett, A.H. Activation and inhibition of bovine carbonic anhydrase III by dianions (1961), J. Biol. Chem., 266, 93s-941.
Organisms: Bos taurus
Protein: carbonic anhydrase III
Substrates and products: CO2 + H2O -> H2CO3
Activators (+): HPO42- (activates); SO32- (activates)
Inhibitors (-): dianionic inhibitors depress the rate of H+ transfer during turnover by stabilizing the protonated from of Lys64; N3-; SO42-

Chirica, L.C.; Elleby, B.; Jonsson, B.H.; Lindskog, S. The complete sequence, expression in Escherichia coli, purification and some properties of carbonic anhydrase from Neisseria gonorrhoeae (1997), Eur. J. Biochem., 244, 755-760.
Organisms: Neisseria gonorrhoeae
Substrates and products: CO2 + H2O -> H2CO3; esterase activity with p-nitrophenyl acetate
KM: 20 mM for CO2
kcat: 18300 s-1 for CO2
Post-translational modification: proteolytic modification (a 26-residue signal peptide is cleaved off by the E. coli processing machinery)
Subunits: x * 28000, SDS-PAGE; x * 28085, a 26-residue signal peptide is cleaved off by the Escherichia coli processing machinery, thus the recombinant enzyme has a MW of 26314 Da, calculation from nucleotide sequence
Molecular weight: 28000 Da (x * 28000, SDS-PAGE); 28085 Da (x * 28085, a 26-residue signal peptide is cleaved off by the Escherichia coli processing machinery, thus the recombinant enzyme has a MW of 26314 Da, calculation from nucleotide sequence)
Cloning: overexpression in Escherichia coli

Earnhardt, J.N.; Qian, M.; Tu, C.; Lakkis, M.M.; Bergenhem, N.C.H.; Laipis, P.J.; Tashian, R.E.; Silverman, D.N. The catalytic properties of murine carbonic anhydrase VII (1998), Biochemistry, 37, 10837-10845.
Organisms: Mus musculus
Protein: carbonic anhydrase VII
Substrates and products: CO2 + H2O <=> H2CO3; H2CO3 <=> CO2 + H2O
Inhibitors (-): acetazolamide; ethoxyzolamide
kcat: 190000 s-1 for HCO3-; 400000 s-1 for CO2 (acrolein-modified enzyme); 450000 s-1 for CO2 (truncated form of carbonic anhydrase VII lacking the amino-terminal 23 residues of recombinant enzyme); 940000 s-1 for CO2 (carbonic anhydrase VII)
Storage: 4°C, -20°C or -70°C stable
Cloning: expression in Escherichia coli
Purification: recombinant enzyme

Alber, B.E.; Ferry, J.G. Characterization of heterologously produced carbonic anhydrase from Methanosarcina thermophila (1996), J. Bacteriol., 178, 3270-3274.
Organisms: Methanosarcina thermophila
Substrates and products: CO2 + H2O -> H2CO3; no esterase activity
Metals and ions: Zinc (contains 1 Zn per subunit)
Inhibitors (-): acetazolamide; CN-; N3-; OCN-; sulfanilamide
Post-translational modification: proteolytic modification (the discrepancy in molecular weight between the recombinant and the authentic enzyme suggests that the carbonic anhydrase is posttranslationally modified in either E. coli or Methanobacterium thermophilum)
Subunits: tetramer (or trimer, 3 * or 4 * 22900, calculation from nucleotide sequence); trimer (or tetramer, 3 * or 4 * 22900, calculation from nucleotide sequence)
Molecular weight: 22900 Da (or tetramer, 3 * or 4 * 22900, calculation from nucleotide sequence); 22900 Da (or trimer, 3 * or 4 * 22900, calculation from nucleotide sequence); 74000 Da (recombinant enzyme, gel filtration); 84000 Da (authentic enzyme, gel filtration)
Temperature optimum: 55 °C (15 min, stable)
Cloning: overexpression in Escherichia coli

Hurt, J.D.; Tu, C.; Laipis, P.J.; Silverman, D.N. Catalytic properties of murine carbonic anhydrase IV (1997), J. Biol. Chem., 272, 13512-13518.
Organisms: Mus musculus
Protein: Balb/c lung carbonic anhydrase IV
Substrates and products: CO2 + H2O -> H2CO3
Inhibitors (-): ethoxyzolamide; OCN-
kcat: 18300 s-1 for CO2 (carbonic anhydrase IV, pH above 9)
Source tissue: lung (Balb/c lung carbonic anhydrase IV)
Variants: His64Ala (100fold lower activity compared to the wild type enzyme)
Cloning: expression in Escherichia coli

Zhu, X.L.; Sly, W.S. Carbonic anhydrase IV from human lung. Purification, characterization, and comparison with membrane carbonic anhydrase from human kidney (1990), J. Biol. Chem., 265, 8795-8801.
Organisms: Homo sapiens
Protein: carbonic anhydrase IV
Substrates and products: CO2 + H2O -> H2CO3
Inhibitors (-): acetazolamide; Cl- (relatively resistant to); I- (relatively resistant to); sulfanilamide
Localisation: membrane (at least half of the carbonic anhydrase IV in lung and kidney is anchored to membranes by phosphatidylinositol-glycan linkages)
Source tissue: kidney (carbonic anhydrase IV); lung (carbonic anhydrase IV)
Post-translational modification: contains no N-linked or O-linked oligosaccharides
Subunits: x * 35000, calculation from amino acid composition
Molecular weight: 35000 Da (x * 35000, calculation from amino acid composition)
Storage: 4°C, stable for at least 1 year

Hiltonen, T.; Karlsson, J.; Palmqvist, K.; Clarke, A.K.; Samuelsson, G. Purification and characterisation of an intracellular carbonic anhydrase from the unicellular green alga Coccomyxa (1995), Planta, 195, 345-351.
Organisms: Coccomyxa sp.
Substrates and products: CO2 + H2O -> H2CO3
Inhibitors (-): acetazolamide (0.001 mM , 50% inhibition); N3-
Ki: 0.001 mM for acetazolamide
Localisation: intracellular
Subunits: trimer
Molecular weight: 80500 Da (native PAGE)

Satoh, A.; Iwasaki, T.; Odani, S.; Shiraiwa, Y. Purification, characterization and cDNA cloning of soluble carbonic anhydrase from Chlorella sorokiniana grown under ordinary air (1998), Planta, 206, 657-665.
Organisms: Chlorella sorokiniana
Natural substrates and products: inducible by low levels of CO2
Substrates and products: CO2 + H2O -> H2CO3
Inhibitors (-): dithiothreitol (10 mM. 22°C, 50% inactivation); NaCl (0.5 M, 60% inhibition)
Post-translational modification: side-chain modification (glycoprotein); side-chain modification (glycosylated in an Asn-linked manner)
Subunits: dimer (2 * 50000, SDS-PAGE)
Molecular weight: 50000 Da (2 * 50000, SDS-PAGE); 100000 Da (native PAGE)

Rumeau, D.; Cuine, S.; Fina, L.; Gault, N.; Nicole, M.; Peltier, G. Subcellular distribution of carbonic anhydrase in Solanum tuberosum L. leaves: characterization of two compartment-specific isoforms (1996), Planta, 199, 79-88.
Organisms: Solanum tuberosum
Substrates and products: CO2 + H2O <=> H2CO3; H2CO3 <=> CO2 + H2O
Activators (+): Reducing agent (required)
Inhibitors (-): 2-mercaptoethanol; acetazolamide; Cl- (no significant inhibition at physiological concentrations); ethoxyzolamide; N3-; NO3-
KM: 9.4 mM for CO2 (chloroplastic isoenzyme); 10 mM for CO2 (cytosolic isoenzyme)
Localisation: chloroplast (87% of the activity in the cell); cytosol (13% of the activity); intracellular
Source tissue: leaf
Subunits: octamer (x * 27000 + x * 27500, chloroplastic isoenzyme, the two subunits are identical, except that the 27000 Da subunit is three amino acids shorter than the 27500 Da subunit, SDS-PAGE); octamer (8 * 30000, cytosolic isoenzyme, SDS-PAGE)
Molecular weight: 27000 Da (x * 27000 + x * 27500, chloroplastic isoenzyme, the two subunits are identical, except that the 27000 Da subunit is three amino acids shorter than the 27500 Da subunit, SDS-PAGE); 27500 Da (x * 27000 + x * 27500, chloroplastic isoenzyme, the two subunits are identical, except that the 27000 Da subunit is three amino acids shorter than the 27500 Da subunit, SDS-PAGE); 30000 Da (8 * 30000, cytosolic isoenzyme, SDS-PAGE); 220000 Da (chloroplastic isoenzyme, native PAGE); 255000 Da (cytosolic isoenzyme, native PAGE)

Mahieu, I.; Saggar-Malik, A.; Hollande, E.; Carter, N. Localisation and characterisation of carbonic anhydrase isozymes (CA I, CA II, CA III and CA IV) in an umbilical vein endothelial cell line (EA-hy926) (1995), Biochem. Soc. Trans., 23, 308S.
Organisms: Homo sapiens
Protein: carbonic anhydrase I, II and III; carbonic anhydrase IV
Natural substrates and products: carbonic anhydrase I, II and III are constitutive enzymes
Substrates and products: CO2 + H2O -> H2CO3
Localisation: membrane (carbonic anhydrase IV is associated with a lipid or a glycolipid membrane fraction)
Source tissue: pancreatic adenocarcinoma cell line; umbilical vein endothelial cell line (umbilical vein endothelial cell line EA-hv926); umbilical vein endothelium (cell line EA-hv926)

Mahieu, I.; Carter, N.; Hollande, E Characterization of a human ductal pancreatic Capan-1 clone (IMEH): carbonic anhydrases II and IV (CA II and CA IV) expression and targetting (1995), Biochem. Soc. Trans., 23, 309S.
Organisms: Homo sapiens
Protein: carbonic anhydrase II; carbonic anhydrase IV
Natural substrates and products: carbonic anhydrase IV is possibly responsible for HCO3- secretion, the cytoplasmic form of carbonic anhydrase II is believed to play a role in pH regulation near apical ionic channels of the near apical carbonic anhydrase IV
Substrates and products: CO2 + H2O -> H2CO3
Localisation: membrane (carbonic anhydrase IV is detected in the apical membrane of polarized cells)
Source tissue: liver (Caplan-1 cell line, which is derived from a liver metastasis of pancreatic adenocarcinoma); pancreatic adenocarcinoma cell line (Caplan-1 cell line, which is derived from a liver metastasis of pancreatic adenocarcinoma)

Huang, S.; Xue, Y.; Sauer-Eriksson, E.; Chirica, L.; Lindskog, S.; Jonsson, B.H. Crystal structure of carbonic anhydrase from Neisseria gonorrhoeae and its complex with the inhibitor acetazolamide (1998), J. Mol. Biol., 283, 301-310.
Organisms: Neisseria gonorrhoeae
Protein: cah (Q50940)
Substrates and products: CO2 + H2O -> H2CO3
Inhibitors (-): acetazolamide
Crystal structure: complex with the inhibitor acetazolamide

Mananes, A.A.L.; Daleo, G.R.; Vega, F.V. pH-dependent association of carbonic anhydrase (CA) with gastric light microsomal membranes isolated from bovine abomasum. Partial characterization of membrane-associated activity (1993), Comp. Biochem. Physiol. B, 105, 175-182.
Organisms: Bos taurus
Substrates and products: CO2 + H2O -> H2CO3
Inhibitors (-): acetate; acetazolamide (100 mM, the firmly-membrane-associated activity is less sensitive to inhibition than the loosely-membrane associated enzyme); Br-; Cl- (100 mM, the firmly-membrane-associated activity is less sensitive to inhibition than the loosely-membrane associated enzyme); I- (100 mM, the firmly-membrane-associated activity is less sensitive to inhibition than the loosely-membrane associated enzyme); NO3-
Localisation: microsome (association of the enzyme with light microsomal membranes is dependent on pH, being lower at neutral or alkaline pH. 2 Enzyme forms: a loosely-membrane-associated enzyme and a firmly-membrane-associated enzyme)
Source tissue: gastric mucosa

Sender, S.; B¸ttcher, K.; Cetin, Y.; Gros, G. Carbonic anhydrase in the gills of seawater- and freshwater-acclimated flounders Platichthys flesus: purification, characterization, and immunohistochemical localization (1999), J. Histochem. Cytochem., 47, 43-50.
Organisms: Platichthys flesus
Substrates and products: CO2 + H2O -> H2CO3
Inhibitors (-): acetazolamide
Source tissue: erythrocyte; gill (pavement cells forming the gill epithelial surface layer, mucous cells, pillar cells bordering the vascular channels of the secondary lamellae, chloride cells, mitochondria-rich cells located in the primary epithelium, interlamellar regions, bases of the secondary lamellae)
Molecular weight: 30000 Da (gel filtration)

Tachiki, A.; Fukuzawa, H.; Miyachi, S. Characterization of carbonic anhydrase isozyme CA2, which is the CAH2 gene product, in Chlamydomonas reinhardtii (1992), Biosci. Biotechnol. Biochem., 56, 794-798.
Organisms: Chlamydomonas reinhardtii
Protein: carbonic anhydrase 1 and 2
Natural substrates and products: carbonic anhydrase 2 is induced by high CO2 concentration, carbonic anhydrase 1 is induced by low and high CO2 concentration
Substrates and products: CO2 + H2O -> H2CO3
Localisation: periplasm (carbonic anhydrase 1 and 2)
Subunits: tetramer (2 * 4243 + 2 * 38000, carbonic anhydrase 2, SDS-PAGE); tetramer (2 * 4144 + 2 * 35000-36500, carbonic anhydrase 1)
Molecular weight: 38000 Da (2 * 4243 + 2 * 38000, carbonic anhydrase 2, SDS-PAGE); 76000 Da (carbonic anhydrase 1); 84500-87900 Da (carbonic anhydrase 2, gel filtration)
Purification: carbonic anhydrase 2

Larsson, S.; Bjorkbacka, H.; Forsman, C.; Samuelsson, G.; Olsson, O. Molecular cloning and biochemical characterization of carbonic anhydrase from Populus tremula x tremuloides (1997), Plant Mol. Biol., 34, 583-592.
Organisms: Populus tremula
Protein: tremuloides
Substrates and products: CO2 + H2O -> H2CO3
KM: 3 mM for CO2 (pH 8.8, TAPS buffer); 9 mM for CO2 (pH 6.6, MES buffer)
kcat: 2670 s-1 for CO2 (pH 6.6, MES buffer); 3000 s-1 for CO2 (pH 8.8, TAPS buffer)
Subunits: octamer (8 * 24800, calculation from nucleotide sequence)
Molecular weight: 24800 Da (8 * 24800, calculation from nucleotide sequence); 205000 Da (gel filtration)
Cloning: expression in Escherichia coli

Lindahl, M.; Svensson, L.A.; Liljas, A. Metal poison inhibition of carbonic anhydrase (1993), Proteins Struct. Funct. Genet., 15, 177-182.
Organisms: Homo sapiens
Protein: carbonic anhydrase II
Substrates and products: CO2 + H2O -> H2CO3
Inhibitors (-): OCN-
Crystal structure: carbonic anhydrase II inhibited by CN- or OCN-

Provart, N.J.; Majeau, N.; Coleman, J.R. Characterization of pea chloroplastic carbonic anhydrase. Expression in Escherichia coli and site-directed mutagenesis (1993), Plant Mol. Biol., 22, 937-943.
Organisms: Pisum sativum
Substrates and products: CO2 + H2O -> H2CO3
Localisation: chloroplast
Variants: C160S (completely inactive); C223S (completely inactive); E204A (completely inactive); E276A (somewhat defective in catalytic activity, to varying degrees in different buffers. 40% of wild-type activity in HEPES/KOH buffer, 77.5% of wild-type activity in imidazole buffer, 6% of wild-type activity in HEPES/KOH buffer); H169N (little change in hydration activity); H209N (somewhat defective in catalytic activity, to varying degrees in different buffers, 44% of wild-type activity in imidazole buffer)
Cloning: expression in Escherichia coli

Böttcher, K.; Waheed, A.; Sly, W.S. Membrane-associated carbonic anhydrase from the crab gill: purification, characterization, and comparison with mammalian CAs (1994), Arch. Biochem. Biophys., 312, 429-435.
Organisms: Carcinus maenas
Substrates and products: CO2 + H2O -> H2CO3
Inhibitors (-): NaCl (0.5 M, no effect)
Localisation: membrane (the enzyme is anchored to membrane surface by a phosphatidylinositol-glycan linkage)
Source tissue: gill
Post-translational modification: side-chain modification (glycoprotein with one N-linked oligosaccharide chains, the enzyme is anchored to membrane surface by a phosphatidylinositol-glycan linkage)
Subunits: x * 32119, calculation from amino acid composition
Molecular weight: 32119 Da (x * 32119, calculation from amino acid composition)

Jewell, D.A.; Tu, C.; Paranawithana, S.R.; Tanhauser, S.M.; LoGrasso, P.V.; Laipis, P.J.; Silverman, D.N. Enhancement of the catalytic properties of human carbonic anhydrase III by site-directed mutagenesis (1991), Biochemistry, 30, 1484-1490.
Organisms: Homo sapiens
Protein: carbonic anhydrase III
Substrates and products: CO2 + H2O <=> H2CO3 (among the seven known isozymes carbonic anhydrase III is the least efficient in catalytic hydration of CO2)
Variants: K64H (mutant of carbonic anhydrase III, pH-dependent behavior and enhanced CO2 hydration activity compared to the wild-type enzyme, no enhanced hydrolysis rate); R67N (mutant of carbonic anhydrase III, pH-dependent behavior and enhanced CO2 hydration activity compared to the wild-type enzyme, no enhanced hydrolysis rate)

Wetzel, P.; Gros, G. Inhibition and kinetic properties of membrane-bound carbonic anhydrases in rabbit skeletal muscles (1998), Arch. Biochem. Biophys., 356, 151-158.
Organisms: Oryctolagus cuniculus
Substrates and products: CO2 + H2O -> H2CO3
Inhibitors (-): acetazolamide; benzolamide; chlorzolamide; ethoxyzolamide; methazolamide; OCN-
KM: 1.6 mM for CO2 (enzyme from white muscle sarcoplasmic reticulum); 2.4 mM for CO2; 3.6 mM for CO2 (enzyme from red muscle sarcolemmal membranes)
kcat: 3830 s-1 for CO2 (enzyme from red muscle sarcoplasmic reticulum); 4170 s-1 for CO2 (enzyme from red muscle sarcolemmal membranes); 6170 s-1 for CO2 (enzyme from white muscle sarcoplasmic reticulum); 9000 s-1 for CO2 (enzyme from white muscle sarcolemmal membranes)
Localisation: sarcolemma (associated with); sarcoplasmic reticulum (associated with)
Source tissue: muscle (skeletal muscle); muscle (white muscle and red muscle)

Rowlett, R.S.; Chance, M.R.; Wirt, M.D.; Sidelinger, D.E.; Royal, J.R.; Woodroffe, M.; Wang, Y.F.A.; Saha, R.P.; Lam, M.G. Kinetic and structural characterization of spinach carbonic anhydrase (1994), Biochemistry, 33, 13967-13976.
Organisms: Spinacia oleracea
Reaction and mechanism: H2CO3 = CO2 + H2O (zinc-hydroxide mechanism, rate-determining H+ transfer step in catalytic mechanism)
Substrates and products: CO2 + H2O <=> H2CO3; H2CO3 <=> CO2 + H2O; CO2/HCO3- exchange
Metals and ions: Zinc (total coordination number 4-6)
Inhibitors (-): Cl-; Co2+; Cu2+; ethylsulfonamide; Hg2+; methylsulfonamide; n-hexylsulfonamide; N3-; NO3-; SCN-; SO42-; Zn2+

Baird, T.T.; Waheed, A.; Okuyama, T.; Sly, W.S.; Fierke, C.A. Catalysis and inhibition of human carbonic anhydrase IV (1997), Biochemistry, 36, 2669-2678.
Organisms: Homo sapiens
Protein: carbonic anhydrase IV
Reaction and mechanism: H2CO3 = CO2 + H2O (mechanism)
Substrates and products: CO2 + H2O <=> H2CO3
Activators (+): Br- (below 20 mM, activates); Cl- (below 20 mM, activates); phosphate (below 20 mM, activates)
Inhibitors (-): Sulfonamides (affinity of carbonic anhydrase IV for sulfonamides is decreased up to 65fold compared to carbonic anhydrase II)
KM: 8 mM for CO2 (carbonic anhydrase II); 22 mM for CO2 (carbonic anhydrase IV); 26 mM for HCO3- (carbonic anhydrase IV); 37 mM for HCO3- (carbonic anhydrase II)
kcat: 18300 s-1 for CO2 (pH-independent turnover)
Localisation: membrane (bound)
Source tissue: kidney (carbonic anhydrase IV)
Post-translational modification: side-chain modification (phospholipid anchor may be acting both as an extracellular tether and as a protein activator)

Cronk, J.D.; O'Neill, J.W.; Cronk, M.R.; Endrizzi, J.A.; Zhang, K.Y.J. Cloning, crystallization and preliminary characterization of a beta-carbonic anhydrase from Escherichia coli (2000), Acta Crystallogr. Sect. D, 56, 1176-1179.
Organisms: Escherichia coli
Protein: can (P61517)
Natural substrates and products: H2CO3 <=> CO2 + H2O
Metals and ions: Zn2+ (zinc-metalloenzyme)
Molecular weight: 25000 Da (SDS-PAGE); 25100 Da (mass spectrometry)
Crystal structure: CynT2, form 1, space group P4(2)212, unit-cell parameters a : b : 68.54 A, c : 85.88 A, form 2, space group P4(3)22, a : b : 81.00 A, c : 161.98 A, form 3, space group P2(1), a : 48.21, b : 140.73, c : 72.57, selenomethionine-substituted crystals, space group P4(3)22, a : b : 81.24 A, c : 162.14 A
Cloning: CynT2 expressed in Escherichia coli BL21(DE3)
Purification: recombinant enzyme
Names used: beta-carbonic anhydrase; carbonate hydrolase; CynT2

Premkumar, L.; Greenblatt, H.M.; Bageshwar, U.K.; Savchenko, T.; Gokhman, I.; Zamir, A.; Sussman, J.L. Identification, cDNA cloning, expression, crystallization and preliminary X-ray analysis of an exceptionally halotolerant carbonic anhydrase from Dunaliella saline (2003), Acta Crystallogr. Sect. D, 59, 1084-1086.
Organisms: Dunaliella salina
Natural substrates and products: H2CO3 <=> CO2 + H2O
Metals and ions: Zn2+
Localisation: extracellular
Molecular weight: 30000 Da
Crystal structure: crystallized by the hanging drop vapour-diffusion method, monoclinic crystal system, crystals belong to space group P2(1), with unit-cell parameters a : 47.0 A, b : 119.9 A, c : 58.5 A
Cloning: cDNA cloning, functionally overexpressed in Escherichia coli
Purification: recombinant enzyme
Names used: alpha-type carbonic anhydrase; carbonic anhydrase; dCAII

Duda, D.; Govindasamy, L.; Agbandje-Mckenna, M.; Tu, C.; Silverman, D.N.; McKenna, R. The refined atomic structure of carbonic anhydrase II at 1.05 A resolution: implications of chemical rescue of proton transfer (2003), Acta Crystallogr. Sect. D, 59, 93-104.
Organisms: Homo sapiens
Protein: CA2 (P00918)
Natural substrates and products: H2CO3 <=> CO2 + H2O
Metals and ions: Zn2+ (zinc-metalloenzyme)
Variants: H64A (active-site mutant, reduction in proton transfer activity)
Subunits: monomer (1 * 30000)
Molecular weight: 30000 Da (1 * 30000)
Crystal structure: mutant H64A complexed with 4-methylimidazole
Purification: mutant H64A
Names used: CA; carbonic anhydrase II; HCA; HCA II; human carbonic anhydrase II

Saito, R.; Sato, T.; Ikai, A.; Tanaka, N. Structure of bovine carbonic anhydrase II at 1.95 A resolution (2004), Acta Crystallogr. Sect. D, 60, 792-795.
Organisms: Bos taurus
Natural substrates and products: H2CO3 <=> CO2 + H2O (plays a role in various physiological functions, including interconversion between CO2 and HCO3- in intermediary metabolism, facilitated diffusion of CO2, pH homeostasis and ion transport)
Substrates and products: H2CO3 <=> CO2 + H2O
Metals and ions: Zn2+ (zinc-containing enzyme)
Source tissue: erythrocyte
Subunits: monomer (1 * 30000)
Molecular weight: 30000 Da (1 * 30000)
Crystal structure: crystals belong to hexagonal space group P6(1), with unit-cell parameters a : b : 66.7 A, c : 240.0 A
Names used: BCA II; bovine carbonic anhydrase II; CA; carbonic anhydrase

Bjoerkbacka, H.; Johansson, I.M.; Forsman, C. Possible roles for His 208 in the active-site region of chloroplast carbonic anhydrase from Pisum sativum (1999), Arch. Biochem. Biophys., 361, 17-24.
Organisms: Pisum sativum
Natural substrates and products: H2CO3 <=> CO2 + H2O
Metals and ions: Zn2+ (zinc-containing enzyme)
Inhibitors (-): acetazolamide; Cl-; SCN-; SO42-
kcat: 0.05 s-1 for CO2 (pH 6.2, 25°C, mutant H208A); 0.135 s-1 for CO2 (pH 6.2, 25°C, wild-type); 0.28 s-1 for CO2 (pH 7.3, 25°C, mutant H208A); 0.31 s-1 for CO2 (pH 7.3, 25°C, wild-type); 0.74 s-1 for CO2 (pH 8.8, 25°C, wild-type); 1.36 s-1 for CO2 (pH 8.8, 25°C, mutant H208A); 6.08 s-1 for CO2 (pH 8.8, 25°C, mutant H208A); 6.08 s-1 for CO2 (pH 8.8, 25°C, wild-type)
Localisation: chloroplast
Source tissue: cotyledon
Variants: H208A (site-directed mutagenesis, mutant is more easily inactivated by oxidation than the wild-type enzyme); H208A/C272A (site-directed mutagenesis)
Molecular weight: 24200 Da (SDS-PAGE)
Cloning: expressed in Escherichia coli BL21(DE3)
Names used: carbonic anhydrase

Rowlett, R.S.; Tu, C.; McKay, M.M.; Preiss, J.R.; Loomis, R.J.; Hicks, K.A.; Marchione, R.J.; Strong, J.A.; Donovan jr., G.S.; Chamberlin, J.E. Kinetic characterization of wild-type and proton transfer-impaired variants of beta-carbonic anhydrase from Arabidopsis thaliana (2002), Arch. Biochem. Biophys., 404, 197-209.
Organisms: Arabidopsis thaliana
Natural substrates and products: H2CO3 <=> CO2 + H2O
kcat: 0.32 s-1 for CO2
Variants: H216N (site-directed variant); Y212F (site-directed variant)
Cloning: cloned and overexpressed
Names used: beta-carbonic anhydrase

Elder, I.; Han, S.; Tu, C.; Steele, H.; Laipis, P.J.; Viola, R.E.; Silverman, D.N. Activation of carbonic anhydrase II by active-site incorporation of histidine analogs (2004), Arch. Biochem. Biophys., 412, 283-289.
Organisms: Homo sapiens
Protein: human
Natural substrates and products: H2CO3 <=> CO2 + H2O
Metals and ions: Zn2+ (zinc bound water molecule of the enzyme)
Variants: F131C (site-directed mutant); H64A (site-directed mutant); I91C (site-directed mutant); N62C (site-directed mutant); W5C (site-directed mutant)
Cloning: cloned and overexpressed
Names used: HC II; human carbonic anhydrase II

Rowlett, R.S.; Tu, C.; Murray, P.S.; Chamberlin, J.E. Examination of the role of Gln-158 in the mechanism of CO2 hydration catalyzed by beta-carbonic anhydrase from Arabidopsis thaliana (2004), Arch. Biochem. Biophys., 425, 25-32.
Organisms: Arabidopsis thaliana
Natural substrates and products: H2CO3 <=> CO2 + H2O
Variants: Q158A (site-directed variant)
Cloning: cloned and overexpressed
Names used: beta-carbonic anhydrase

Wingo, T.; Tu, C.; Laipis, P.J.; Silverman, D.N. The catalytic properties of human carbonic anhydrase IX (2001), Biochem. Biophys. Res. Commun., 288, 666-669.
Organisms: Homo sapiens
Natural substrates and products: H2CO3 <=> CO2 + H2O
Metals and ions: Zn2+
Inhibitors (-): acetazolamide; Cyanate; ethoxzolamide; methazolamide; sulfonamide
Ki: 0.000003 mM for acetazolamide (pH 7.6, 4°C); 0.000009 mM for methazolamide (pH 7.6, 4°C); 0.046 mM for Cyanate (pH 7.6, 4°C)
Localisation: membrane (integral membrane protein)
Post-translational modification: glycoprotein
pH optimum: 7.2
pH range: 5-9
Cloning: cDNA expressed in Escherichia coli BL21(DE3)pLysS
Names used: alpha-class carbonic anhydrase; CA II; CA IX; human carbonic anhydrase IX